Enzyme: PepB aminopeptidase
EC 3.4.11.23
Class: Hydrolases > Acting on peptide bonds (peptidases) > Aminopeptidases
Also called: Salmonella enterica serovar Typhimurium peptidase B

[Reaction]
- Release of an N-terminal amino acid, Xaa, from a peptide or arylamide. Xaa is preferably Glu or Asp but may be other amino acids, including Leu, Met, His, Cys and Gln

[Reactions in KEGG]
- Cys-Gly + H2O <=> L-Cysteine + Glycine (R00899)
- R-S-Cysteinylglycine + H2O <=> S-Substituted L-cysteine + Glycine (R04951)

[Pathways]
- Glutathione metabolism (map00480)
- Metabolic pathways (map01100)

[Comment]
- A 270-kDa protein composed of six 46.3-kDa subunits. The pH optimum is in the alkaline range and activity is stimulated by KCl. In peptidase family M17.

[Orthologs]
- PepB aminopeptidase (pepB, K07751): E. coli pepB

[History]
- EC 3.4.11.23 created 2003

[References]
- Mathew Z et al. Salmonella enterica serovar typhimurium peptidase B is a leucyl aminopeptidase with specificity for acidic amino acids. J Bacteriol 182:3383-93 (2000) PMID:10852868
